Organism: Escherichia coli K-12 MG1655
General function: transferase activity, transferring glycosyl groups

Gene Ontology:
Function: transferase activity, transferring glycosyl groups

Protein: Uncharacterized protein YbiB (ybiB, b0800, UniProt P30177)